SynGO synapse annotation of Grp
Organism: Rattus norvegicus
Type: Gene Ontology causal activity model
Rationale: Figure 7A and B: Immunoelectron microscopy localises the GRP immunoreaction product on dense-core vesicles (marked by small arrowhead). The synaptic membrane is marked by large arrows. The paper mentions that the antibody against GRP was from Peninsula Lab. It mentions that antibody specificity tests were described in PMID: 2413388, however, the paper fails to show any data on it. Given that the paper was published in 1986, it is difficult to find any additional information.. Experimental description: Adult male albino rats of the inbred Fischer or Sprague-Dawley strains were used. The paper fails to mention the above information, however, it links the methods used to a previously published paper (PMID: 2413388)

Annotated activities:
1. activity of Grp [PMID 2422591]
   occurs in: neuronal dense core vesicle (part of hypothalamus) [PMID 2422591]

Gene products: Grp